Nitroprusside (part 1 of 2)
Homo sapiens, Comparative Toxicogenomics Database, MeSH D009599

Nitroprusside results in increased expression of mRNA:
- MT1A, MT1E, MT1X, MT2A, MTF1, SLC30A1 (PMID 17018880)
- CASP3, CASP7 (PMID 15708893)
- IBSP, SPP1 (PMID 22543296)
- CCN4 (PMID 19238344)
- HMOX1 (PMID 10349844)

Nitroprusside results in increased expression of protein:
- DDIT3, TRIB3 (PMID 30482226)
- NOS2, PTGS2 (PMID 17067557)
- BAX (PMID 22178905)
- CAV1 (PMID 19706615)
- CCN4 (PMID 19238344)
- HMOX1 (PMID 8764571)
- TP53 (PMID 15979383)

Nitroprusside results in increased activity of protein:
- CASP3, CASP7, CASP9 (PMID 22178905)
- IKBKB, NFKB1, RELA (PMID 17067557)
- REN (PMID 1867428)

Nitroprusside results in decreased expression of mRNA:
- IFNG, IL4 (PMID 9201699)
- BIRC5 (PMID 14988404)
- COL1A2 (PMID 22543296)
- HIF1A (PMID 15465035)
- MYC (PMID 7798212)

Nitroprusside results in decreased expression of protein:
- BCL2 (PMID 15708893)
- BIRC5 (PMID 14988404)
- HIF1A (PMID 15465035)
- NFE2L2 (PMID 31066958)
- NPPB (PMID 20339970)

Nitroprusside results in increased phosphorylation of protein:
- CHUK, NFKBIA (PMID 17067557)
- AKT1 (PMID 30296409)

Nitroprusside results in decreased activity of protein:
- CASP9 (PMID 22543296)
- HIF1A (PMID 15465035)
- NOS2 (PMID 11076874)

Nitroprusside results in decreased phosphorylation of protein:
- MAPK1, MAPK3 (PMID 15486966)
- CDK1 (PMID 14988404)

Nitroprusside results in increased localization of protein:
- NFKB1, RELA (PMID 18507870)

Nitroprusside results in increased expression of:
- BAX (PMID 23665936)

Nitroprusside results in decreased expression of:
- BCL2 (PMID 23665936)

Nitroprusside results in increased cleavage of protein:
- CASP3 (PMID 30482226)

Nitroprusside results in increased expression of protein alternative form:
- CEBPB (PMID 30482226)

Interactions in context:
- AIFM1 protein inhibits the reaction [Nitroprusside results in decreased reduction of Glutathione] (PMID 15316071)
- AIFM1 protein promotes the reaction [Nitroprusside results in decreased reduction of Adenine Nucleotides] (PMID 15316071)
- [Nitroprusside results in increased expression of ITGB3 protein] which results in increased phosphorylation of and results in increased activity of AKT1 protein (PMID 21332719)
- N-(oxo-5,6-dihydrophenanthridin-2-yl)-N,N-dimethylacetamide hydrochloride promotes the reaction [Nitroprusside results in increased phosphorylation of AKT1 protein] (PMID 30296409)
- olaparib promotes the reaction [Nitroprusside results in increased phosphorylation of AKT1 protein] (PMID 30296409)
- PARP1 protein affects the reaction [Nitroprusside results in increased phosphorylation of AKT1 protein] (PMID 30296409)
- veliparib promotes the reaction [Nitroprusside results in increased phosphorylation of AKT1 protein] (PMID 30296409)
- 2-(4-morpholinyl)-8-phenyl-4H-1-benzopyran-4-one inhibits the reaction [Ursodeoxycholic Acid inhibits the reaction [Nitroprusside affects the localization of BAX protein]] (PMID 22178905)
- Nitroprusside results in increased expression of and affects the localization of BAX protein (PMID 22178905)
- triciribine inhibits the reaction [Ursodeoxycholic Acid inhibits the reaction [Nitroprusside affects the localization of BAX protein]] (PMID 22178905)
- Ursodeoxycholic Acid inhibits the reaction [Nitroprusside results in increased expression of and affects the localization of BAX protein] (PMID 22178905)
- [Nitroprusside results in increased nitrosation of and results in decreased ubiquitination of and results in decreased degradation of BCL2 protein] which results in decreased susceptibility to Chromates (PMID 16980304)
- 4-(4-fluorophenyl)-2-(4-hydroxyphenyl)-5-(4-pyridyl)imidazole inhibits the reaction [Nitroprusside results in decreased expression of BIRC5 protein] (PMID 14988404)
- 6-((3-chloro)anilino)-2-(isopropyl-2-hydroxyethylamino)-9-isopropylpurine promotes the reaction [Nitroprusside results in decreased expression of BIRC5 mRNA] (PMID 14988404)
- NSC 663284 promotes the reaction [Nitroprusside results in decreased expression of BIRC5 mRNA] (PMID 14988404)
- 1,3-dihydroxy-4,4,5,5-tetramethyl-2-(4-carboxyphenyl)tetrahydroimidazole inhibits the reaction [Nitroprusside results in increased cleavage of CASP3 protein] (PMID 30482226)
- epigallocatechin gallate inhibits the reaction [Nitroprusside binds to and results in increased activity of CASP3 protein] (PMID 23665936)
- Nitroprusside binds to and results in increased activity of CASP3 protein (PMID 23665936)
- Nitroprusside inhibits the reaction [Deferoxamine results in increased activity of CASP3 protein] (PMID 16374551)
- Nitroprusside inhibits the reaction [MIR135B mRNA inhibits the reaction [1-Methyl-4-phenylpyridinium results in increased cleavage of CASP3 protein]] (PMID 28484287)
- Nitroprusside promotes the reaction [Bortezomib results in increased cleavage of CASP3 protein] (PMID 30482226)
- Nitroprusside promotes the reaction [[Chloroquine co-treated with Bortezomib] results in increased cleavage of CASP3 protein] (PMID 30482226)
- Nitroprusside promotes the reaction [Chloroquine results in increased cleavage of CASP3 protein] (PMID 30482226)
- Ursodeoxycholic Acid inhibits the reaction [Nitroprusside results in increased activity of CASP3 protein] (PMID 22178905)
- Ursodeoxycholic Acid inhibits the reaction [Nitroprusside results in increased activity of CASP7 protein] (PMID 22178905)
- Nitroprusside inhibits the reaction [Deferoxamine results in increased activity of CASP8 protein] (PMID 16374551)
- epigallocatechin gallate inhibits the reaction [Nitroprusside binds to and results in increased activity of CASP9 protein] (PMID 23665936)
- Nitroprusside binds to and results in increased activity of CASP9 protein (PMID 23665936)
- Ursodeoxycholic Acid inhibits the reaction [Nitroprusside results in increased activity of CASP9 protein] (PMID 22178905)
- Nitroprusside results in decreased ubiquitination of and results in decreased degradation of CAV1 protein (PMID 19706615)
- Nitroprusside results in increased metabolism of and results in increased stability of CAV1 protein (PMID 19706615)
- 1,3-dihydroxy-4,4,5,5-tetramethyl-2-(4-carboxyphenyl)tetrahydroimidazole inhibits the reaction [Nitroprusside results in increased expression of CEBPB protein alternative form] (PMID 30482226)
- Bee Venoms inhibits the reaction [Nitroprusside results in increased activity of CHUK protein] (PMID 17067557)
- Melitten inhibits the reaction [Nitroprusside results in increased phosphorylation of and results in increased activity of CHUK protein] (PMID 17067557)
- [Melitten inhibits the reaction [Nitroprusside results in increased phosphorylation of CHUK protein]] which results in decreased localization of NFKB1 protein (PMID 17067557)
- Nitroprusside results in increased phosphorylation of and results in increased activity of CHUK protein (PMID 17067557)
- CPS1 gene SNP affects the susceptibility to Nitroprusside (PMID 14718356)
- 1,3-dihydroxy-4,4,5,5-tetramethyl-2-(4-carboxyphenyl)tetrahydroimidazole inhibits the reaction [Nitroprusside results in increased expression of DDIT3 protein] (PMID 30482226)
- Nitroprusside promotes the reaction [Bortezomib results in increased expression of DDIT3 protein] (PMID 30482226)
- Nitroprusside promotes the reaction [[Chloroquine co-treated with Bortezomib] results in increased expression of DDIT3 protein] (PMID 30482226)
- Nitroprusside promotes the reaction [Chloroquine results in increased expression of DDIT3 protein] (PMID 30482226)
- Nitroprusside inhibits the reaction [Oxygen deficiency results in increased expression of EPO mRNA] (PMID 11286986)
- FGF2 protein results in decreased susceptibility to Nitroprusside (PMID 10203697)
- Zinc Sulfate promotes the reaction [Nitroprusside results in increased expression of G6PD mRNA] (PMID 17018880)
- GOSR1 protein affects the reaction [Deferoxamine inhibits the reaction [Nitroprusside results in decreased phosphorylation of MAPK1 protein]] (PMID 31066958)
- GOSR1 protein affects the reaction [Deferoxamine inhibits the reaction [Nitroprusside results in decreased phosphorylation of MAPK3 protein]] (PMID 31066958)
- GOSR1 protein affects the reaction [Nitroprusside results in decreased expression of NFE2L2 protein] (PMID 31066958)
- MAPK3 protein affects the reaction [GOSR1 protein affects the reaction [Nitroprusside results in decreased expression of NFE2L2 protein]] (PMID 31066958)
- Nitroprusside inhibits the reaction [cobaltous chloride results in increased expression of HIF1A protein] (PMID 28624453)
- Nitroprusside inhibits the reaction [Oxygen deficiency results in increased expression of HIF1A protein] (PMID 11286986)
- Dactinomycin inhibits the reaction [Nitroprusside results in increased expression of HMOX1 mRNA] (PMID 8764571)
- IFNG protein inhibits the reaction [Nitroprusside results in increased expression of HMOX1 mRNA] (PMID 10349844)
- [linsidomine co-treated with Nitroprusside] results in increased expression of HMOX1 mRNA (PMID 10423162)
- Nitroprusside promotes the reaction [S-Nitrosoglutathione results in increased expression of HMOX1 mRNA] (PMID 10423162)
- [Nitroprusside results in increased abundance of nitrosonium ion] which results in increased expression of HMOX1 mRNA (PMID 12393473)
- S-Nitrosoglutathione promotes the reaction [Nitroprusside results in increased expression of HMOX1 mRNA] (PMID 10423162)
- [Nitroprusside results in increased abundance of nitrosonium ion] which results in decreased expression of HNRNPDL mRNA (PMID 12393473)
- [Nitroprusside results in increased abundance of nitrosonium ion] which results in decreased expression of HSPA1L mRNA (PMID 12393473)
- Nitroprusside inhibits the reaction [Glucose deficiency results in decreased expression of HSPD1 protein] (PMID 17855661)
- 1H-(1,2,4)oxadiazolo(4,3-a)quinoxalin-1-one inhibits the reaction [Nitroprusside results in increased expression of IBSP mRNA] (PMID 22543296)
- Nitroprusside inhibits the reaction [[IL1B protein co-treated with TNF protein co-treated with IFNG protein] results in increased expression of NOS2 mRNA] (PMID 11076874)
- Nitroprusside inhibits the reaction [[IL1B protein co-treated with TNF protein co-treated with IFNG protein] results in increased expression of NOS2 protein] (PMID 11076874)
- IGF1 protein results in decreased susceptibility to Nitroprusside (PMID 10203697)
- Bee Venoms inhibits the reaction [Nitroprusside results in increased activity of IKBKB protein] (PMID 17067557)
- Melitten inhibits the reaction [Nitroprusside results in increased activity of IKBKB protein] (PMID 17067557)
- Nitroprusside inhibits the reaction [MIR135B mRNA inhibits the reaction [1-Methyl-4-phenylpyridinium results in increased secretion of IL1B protein]] (PMID 28484287)
- [Nitroprusside results in increased expression of ITGB3 protein] which results in increased phosphorylation of and results in increased activity of MAPK1 protein (PMID 21332719)
- [Nitroprusside results in increased expression of ITGB3 protein] which results in increased phosphorylation of and results in increased activity of MAPK3 protein (PMID 21332719)
- Deferoxamine inhibits the reaction [Nitroprusside results in decreased phosphorylation of MAPK1 protein] (PMID 31066958)
- Deferoxamine inhibits the reaction [Nitroprusside results in decreased phosphorylation of MAPK3 protein] (PMID 31066958)
- Nitroprusside inhibits the reaction [Deferoxamine results in increased cleavage of MCL1 protein] (PMID 16374551)
- Nitroprusside inhibits the reaction [MIR135B mRNA inhibits the reaction [1-Methyl-4-phenylpyridinium results in increased secretion of TNF protein]] (PMID 28484287)
- N,N,N',N'-tetrakis(2-pyridylmethyl)ethylenediamine inhibits the reaction [Nitroprusside results in increased expression of MT1A mRNA] (PMID 17018880)
- Zinc Sulfate promotes the reaction [Nitroprusside results in increased expression of MT1A mRNA] (PMID 17018880)
- N,N,N',N'-tetrakis(2-pyridylmethyl)ethylenediamine inhibits the reaction [Nitroprusside results in increased expression of MT1E mRNA] (PMID 17018880)
- Zinc Sulfate promotes the reaction [Nitroprusside results in increased expression of MT1E mRNA] (PMID 17018880)
- N,N,N',N'-tetrakis(2-pyridylmethyl)ethylenediamine inhibits the reaction [Nitroprusside results in increased expression of MT1X mRNA] (PMID 17018880)
- Zinc Sulfate promotes the reaction [Nitroprusside results in increased expression of MT1X mRNA] (PMID 17018880)
- [Nitroprusside results in increased abundance of nitrosonium ion] which results in increased expression of MT2A mRNA (PMID 12393473)
- N,N,N',N'-tetrakis(2-pyridylmethyl)ethylenediamine inhibits the reaction [Nitroprusside results in increased expression of MT2A mRNA] (PMID 17018880)
- Zinc Sulfate promotes the reaction [Nitroprusside results in increased expression of MT2A mRNA] (PMID 17018880)
- Nitroprusside promotes the reaction [Zinc Sulfate results in increased expression of MTF1 mRNA] (PMID 17018880)
- N,N,N',N'-tetrakis(2-pyridylmethyl)ethylenediamine inhibits the reaction [Nitroprusside results in increased expression of MTF1 mRNA] (PMID 17018880)
- Deferoxamine inhibits the reaction [Nitroprusside results in decreased expression of NFE2L2 protein] (PMID 31066958)
- Bee Venoms inhibits the reaction [Nitroprusside results in increased localization of NFKB1 protein] (PMID 18507870)
- Melitten inhibits the reaction [Nitroprusside results in increased localization of NFKB1 protein] (PMID 18507870)
- [Melitten inhibits the reaction [Nitroprusside results in increased phosphorylation of NFKBIA protein]] which results in decreased localization of NFKB1 protein (PMID 17067557)
- pyrazolanthrone inhibits the reaction [Bee Venoms inhibits the reaction [Nitroprusside results in increased localization of NFKB1 protein]] (PMID 18507870)
- pyrazolanthrone inhibits the reaction [Melitten inhibits the reaction [Nitroprusside results in increased localization of NFKB1 protein]] (PMID 18507870)
- Bee Venoms inhibits the reaction [Nitroprusside results in increased phosphorylation of NFKBIA protein] (PMID 18507870)
- Melitten inhibits the reaction [Nitroprusside results in increased phosphorylation of NFKBIA protein] (PMID 17067557, 18507870)
- pyrazolanthrone inhibits the reaction [Melitten inhibits the reaction [Nitroprusside results in increased phosphorylation of NFKBIA protein]] (PMID 18507870)
- Nitroprusside inhibits the reaction [Glucose deficiency results in decreased expression of NOS1 protein] (PMID 17855661)
- Bee Venoms inhibits the reaction [[Nitroprusside results in increased expression of NOS2 protein] which results in increased chemical synthesis of Nitric Oxide] (PMID 17067557)
- Melitten inhibits the reaction [[Nitroprusside results in increased expression of NOS2 protein] which results in increased chemical synthesis of Nitric Oxide] (PMID 17067557)
- [Nitroprusside results in increased expression of NOS2 protein] which results in increased chemical synthesis of Nitric Oxide (PMID 17067557, 18507870)
- pyrazolanthrone inhibits the reaction [[Nitroprusside results in increased expression of NOS2 protein] which results in increased chemical synthesis of Nitric Oxide] (PMID 18507870)
- Nitroprusside inhibits the reaction [Glucose deficiency results in decreased expression of NOS3 protein] (PMID 17855661)
- Nitroprusside inhibits the reaction [Glucose deficiency results in decreased expression of PPARGC1A mRNA] (PMID 17855661)
- [Nitroprusside results in increased abundance of nitrosonium ion] which results in increased expression of PRNP mRNA (PMID 12393473)
- Bee Venoms inhibits the reaction [[Nitroprusside results in increased expression of PTGS2 protein] which results in increased chemical synthesis of Dinoprostone] (PMID 17067557)
- Melitten inhibits the reaction [[Nitroprusside results in increased expression of PTGS2 protein] which results in increased chemical synthesis of Dinoprostone] (PMID 17067557)
- Nitroprusside inhibits the reaction [cobaltous chloride results in increased expression of PTGS2 mRNA] (PMID 28624453)
